A compound

## Properties
Sequence: (A chain) Ala Pro Asp Val Gln Asp Cys Pro Glu Cys Thr Leu Gln Glu Asn Pro Phe Phe Ser Gln Pro Gly Ala Pro Ile Leu Gln Cys Met Gly Cys Cys Phe Ser Arg Ala Tyr Pro Thr Pro Leu Arg Ser Lys Lys Thr Met Leu Val Gln Lys Asn Val Thr Ser Glu Ser Thr Cys Cys Val Ala Lys Ser Tyr Asn Arg Val Thr Val Met Gly Gly Phe Lys Val Glu Asn His Thr Ala Cys His Cys Ser Thr Cys Tyr Tyr His Lys Ser (B chain) Asn Ser Cys Glu Leu Thr Asn Ile Thr Ile Ala Ile Glu Lys Glu Glu Cys Arg Phe Cys Ile Ser Ile Asn Thr Thr Trp Cys Ala Gly Tyr Cys Tyr Thr Arg Asp Leu Val Tyr Lys Asp Pro Ala Arg Pro Lys Ile Gln Lys Thr Cys Thr Phe Lys Glu Leu Val Tyr Glu Thr Val Arg Val Pro Gly Cys Ala His His Ala Asp Ser Leu Tyr Thr Tyr Pro Val Ala Thr Gln Cys His Cys Gly Lys Cys Asp Ser Asp Ser Thr Asp Cys Thr Val Arg Gly Leu Gly Pro Ser Tyr Cys Ser Phe Gly Glu Met Lys Glu
Type: Peptide
Organism: Homo sapiens

## Classification
Compounds with biological roles > Hormones and transmitters > Peptide hormones > this compound
Bioactive peptides > Pituitary hormones > Anterior pituitary hormone

This compound is Follicle stimulating hormone.
KEGG compound C18184
Also called: Follitropin; FSH

## Cross-references
CAS: 9002-68-0
PubChem: 96024400
NIKKAJI: J381.643E
